Left side:
- 1-hexadecanoyl-sn-glycero-3-phospho-(1D-myo-inositol) [1-hexadecanoyl-sn--glycero-3-phospho-D-myo-inositol(1−)]: CHEBI:72833; formula C25H48O12P, charge -1; SMILES CCCCCCCCCCCCCCCC(=O)OC[C@@H](O)COP(=O)([O-])O[C@@H]1[C@H](O)[C@H](O)[C@@H](O)[C@H](O)[C@H]1O
- dodecanoyl-CoA [lauroyl-CoA(4−)]: CHEBI:57375; formula C33H54N7O17P3S, charge -4; SMILES CCCCCCCCCCCC(=O)SCCNC(=O)CCNC(=O)[C@H](O)C(C)(C)COP(=O)([O-])OP(=O)([O-])OC[C@H]1O[C@@H](n2cnc3c(N)ncnc32)[C@H](O)[C@@H]1OP(=O)([O-])[O-]
Right side:
- 1-hexadecanoyl-2-dodecanoyl-sn-glycero-3-phospho-(1D-myo-inositol) [1-palmitoyl-2-lauroyl-sn-glycero-3-phospho-1D-myo-inositol(1−)]: CHEBI:75160; formula C37H70O13P, charge -1; SMILES CCCCCCCCCCCCCCCC(=O)OC[C@H](COP(=O)([O-])O[C@@H]1[C@H](O)[C@H](O)[C@@H](O)[C@H](O)[C@H]1O)OC(=O)CCCCCCCCCCC
- CoA [coenzyme A(4−)]: CHEBI:57287; formula C21H32N7O16P3S, charge -4; SMILES CC(C)(COP(=O)([O-])OP(=O)([O-])OC[C@H]1O[C@@H](n2cnc3c(N)ncnc32)[C@H](O)[C@@H]1OP(=O)([O-])[O-])[C@@H](O)C(=O)NCCC(=O)NCCS
Reaction SMILES (left to right): CCCCCCCCCCCCCCCC(=O)OC[C@@H](O)COP(=O)([O-])O[C@@H]1[C@H](O)[C@H](O)[C@@H](O)[C@H](O)[C@H]1O.CCCCCCCCCCCC(=O)SCCNC(=O)CCNC(=O)[C@H](O)C(C)(C)COP(=O)([O-])OP(=O)([O-])OC[C@H]1O[C@@H](N2C=NC3=C2N=CN=C3N)[C@H](O)[C@@H]1OP(=O)([O-])[O-]>>CCCCCCCCCCCCCCCC(=O)OC[C@H](COP(=O)([O-])O[C@@H]1[C@H](O)[C@H](O)[C@@H](O)[C@H](O)[C@H]1O)OC(=O)CCCCCCCCCCC.CC(C)(COP(=O)([O-])OP(=O)([O-])OC[C@H]1O[C@@H](N2C=NC3=C2N=CN=C3N)[C@H](O)[C@@H]1OP(=O)([O-])[O-])[C@@H](O)C(=O)NCCC(=O)NCCS
Status: approved, chemically balanced.

Enzymes curated in Swiss-Prot (4 proteins, 4 organisms):
- Homo sapiens (Human): LCLAT1, Lysocardiolipin acyltransferase 1 (Q6UWP7; physiological direction left-to-right; experimental; PMID:19075029)
- Danio rerio (Zebrafish) (Brachydanio rerio): lclat1, Lysocardiolipin acyltransferase 1 (Q6NYV8; physiological direction left-to-right; by similarity)
- Gallus gallus (Chicken): LCLAT1, Lysocardiolipin acyltransferase 1 (Q5F3X0; physiological direction left-to-right; by similarity)
- Mus musculus (Mouse): Lclat1, Lysocardiolipin acyltransferase 1 (Q3UN02; physiological direction left-to-right; by similarity)

Literature: PMID:19075029

These participants make up RHEA:37639: 1-hexadecanoyl-sn-glycero-3-phospho-(1D-myo-inositol) + dodecanoyl-CoA = 1-hexadecanoyl-2-dodecanoyl-sn-glycero-3-phospho-(1D-myo-inositol) + CoA
Specific form of: a 1-acyl-sn-glycero-3-phospho-(1D-myo-inositol) + an acyl-CoA = a 1,2-diacyl-sn-glycero-3-phospho-(1D-myo-inositol) + CoA (RHEA:33195)
